Relations of Homo sapiens H4C1 in NCI Pathway Interaction Database, through Pathway Commons
These relations were computed from reaction records, so a cited paper may support only one of the underlying steps.

H4C1 has its state changed by HDAC10 [PMID 8843877, 9139820, 9150135, 9150137, 9651585, 9790534 and 51 more]; HDAC9.